(R)-pantothenate biosynthesis in Psychromonas ingrahamii (strain DSM 17664 / CCUG 51855 / 37)

Class: Cofactor biosynthesis

Sub-pathway: (R)-pantoate from 3-methyl-2-oxobutanoate
Step 1 of 2: 3-methyl-2-oxobutanoate hydroxymethyltransferase, gene panB (Ping_0580), UniProt A1SSG9, EC 2.1.2.11
  (6R)-5,10-methylene-5,6,7,8-tetrahydrofolate + 3-methyl-2-oxobutanoate + H2O = 2-dehydropantoate + (6S)-5,6,7,8-tetrahydrofolate [RHEA:11824]
  Cofactors: Mg(2+)
  Location: Cytoplasm
  Evidence for the pathway: by sequence model

Sub-pathway: beta-alanine from L-aspartate
Step 1 of 1: Aspartate 1-decarboxylase, gene panD (Ping_0578), UniProt A1SSG7, EC 4.1.1.11
  L-aspartate + H(+) = beta-alanine + CO2 [RHEA:19497]
  Cofactors: pyruvate
  Location: Cytoplasm
  Function: Catalyzes the pyruvoyl-dependent decarboxylation of aspartate to produce beta-alanine.
  Evidence for the pathway: by sequence model

Sub-pathway: (R)-pantothenate from (R)-pantoate and beta-alanine
Step 1 of 1: Pantothenate synthetase, gene panC (Ping_0579), UniProt A1SSG8, EC 6.3.2.1
  (R)-pantoate + beta-alanine + ATP = (R)-pantothenate + AMP + diphosphate + H(+) [RHEA:10912]
  Location: Cytoplasm
  Evidence for the pathway: by sequence model
